A drug

Properties
- Formula: C22H28N2O. C6H8O7. C22H22FN3O2
- Exact mass: 907.4168
- Mol weight: 908.0214
- Component: Droperidol, Fentanyl citrate

Efficacy
- Anesthetic (intravenous)

Metabolism
- Enzyme: CYP3A4

Interactions
- Drug interaction

Class
- Neuropsychiatric agent
- DG02030  Anesthetics
- DG02027  General anesthetics
- DG02026  Opioid anesthetics
- Metabolizing enzyme substrate
- DG01633  CYP3A/CYP3A4 substrate
- DG02913  CYP3A4 substrate

Name of this drug: Droperidol and fentanyl citrate
KEGG drug D03852
Also called: Innovar (TN)

Classification
- Anatomical Therapeutic Chemical (ATC) classification > N NERVOUS SYSTEM > N01 ANESTHETICS > N01A ANESTHETICS, GENERAL > N01AH Opioid anesthetics > N01AH51 Fentanyl, combinations
- Drug groups > Neuropsychiatric agent > DG02030  Anesthetics > DG02027  General anesthetics > DG02026  Opioid anesthetics
- Drug groups > Metabolizing enzyme substrate > DG01633  CYP3A/CYP3A4 substrate > DG02913  CYP3A4 substrate
- Drug metabolizing enzymes and transporters [br08309.html] > Drug metabolizing enzymes

Comment
- neuroleptanalgesia
- Fentanyl is primarily metabolized by CYP3A4.
- ATC code: N01AH51

Cross-references
- CAS: 8067-59-2
- PubChem: 47205893
- LigandBox: D03852
